Organism: Dothistroma septosporum NZE10
Core enzymes: none

Genes, in cluster order
- ordB (DOTSEDRAFT_75648; EME39028.1; 267 aa, +): short-chain dehydrogenase/reductase OrdB
- DOTSEDRAFT_29211 copy (DOTSEDRAFT_29211; EME39029.1; 684 aa, +): transcription factor DOTSEDRAFT_29211
- DOTSEDRAFT_160897 (EME39030.1; 339 aa, -): short-chain dehydrogenase/reductase DOTSEDRAFT_160897
- avnA (DOTSEDRAFT_57312; EME39031.1; 525 aa, -): cytochrome P450 monooxygenase AvnA
- hexB (DOTSEDRAFT_181128; EME39032.1; 1904 aa, -): fatty acid synthase subunit beta HexB
- hexA (DOTSEDRAFT_66976; EME39096.1; 1692 aa, +): fatty acid synthase subunit alpha HexA
- DOTSEDRAFT_66977 (EME39033.1; 281 aa, +): sulfotransferase DOTSEDRAFT_66977
- hypC (DOTSEDRAFT_75655; EME39098.1; 185 aa, -): anthrone oxygenase HypC
- vbsA (DOTSEDRAFT_75656; EME39034.1; 647 aa, +): glucose-methanol-choline family oxidoreductase VbsA

References: PMID 23209441, doi:10.1371/journal.pgen.1003088

The cluster makes dothistromin (FunBGCs FBGC00588).